5-methylcytidine
Mus musculus, Comparative Toxicogenomics Database, MeSH C016568

Effects on cell and tissue processes:
- 5-methylcytidine results in increased cell death, in Lung, Tumor Cells, Cultured (PMID 7471817)
